pomgnt2 (ZFIN:ZDB-GENE-050522-242)
GO-CAM causal activity model. Organism: Danio rerio.

Annotated activities:
- pomgnt2 acts causally upstream of or within retina development in camera-type eye [PMID 22958903]
- pomgnt2 acts causally upstream of or within muscle cell development [PMID 22958903]
- pomgnt2 acts causally upstream of or within brain development [PMID 22958903]